EC 1.14.13.30: leukotriene-B4 20-monooxygenase (BRENDA)
Synonyms: CYP4A11, CYP4F11, CYP4F12, CYP4F13, CYP4F14, CYP4F15, CYP4F16, CYP4F17, CYP4F18, CYP4F2, CYP4F3, CYP4F37, CYP4F39, CYP4F3A, CYP4F3B, CYP4F4, CYP4F40, CYP4F8, CYPIVF2, CYPIVF3, cytochrome CYP4F3A, cytochrome P-450 4F18, cytochrome P450 4F2, cytochrome P450 4F3, Cytochrome P450-LTB-omega, leukotriene B4 20-hydroxylase, leukotriene B4 omega-1/omega-2 hydroxylase, leukotriene B4 omega-hydroxylase, Leukotriene-B4 20-monooxygenase, leukotriene-B4 omega-hydroxylase, LTB4 20-hydroxylase, LTB4 hydroxylase, LTB4 omega hydroxylase, LTB4 omega-hydroxylase, LTB4OH, More, oxygenase, leukotriene B4 20-mono-, TOH-omega-hydroxylase, vitamin E-omega-hydroxylase